eupatilin
Felis catus, Comparative Toxicogenomics Database, MeSH C045325

Eupatilin results in increased expression of protein:
- HMOX1 (PMID 18440740)

Eupatilin affects the localization of protein:
- NFE2L2 (PMID 18440740)

Interactions in context:
- 2-(2-amino-3-methoxyphenyl)-4H-1-benzopyran-4-one inhibits the reaction [eupatilin results in increased expression of HMOX1 protein] (PMID 18440740)
- 2-(2-amino-3-methoxyphenyl)-4H-1-benzopyran-4-one inhibits the reaction [eupatilin affects the localization of NFE2L2 protein] (PMID 18440740)
